Candidate Homo sapiens genes, from OCR of the figure and alias matching: PEX7, PTS, PEX5, PEX1, PEX6, PEX16, PEX3, PEX26, PEX12, PEX2, PEX10, PEX13, PEX14, PEX19, PXMP2, MPV17, PXMP4

Caption: Peroxisome biogenesis pathway in T. cordifolia. The figure of peroxisome biogenesis is generated from KEGG database137. It includes genes PEX1, PEX2, PEX3, PEX5, PEX6, PEX7, PEX10, PEX11, PEX12, PEX13, PEX14, PEX16, PEX19, PEX26, PXMP2, MPV17, PXMP4, and PMP34. Genes in pink, yellow and green colour indicate genes showing one, two and all three signatures of adaptive evolution, respectively
Paper: Genome sequencing and functional analysis of a multipurpose medicinal herb Tinospora cordifolia (Giloy). Shruti Mahajan, et al. Sci Rep. 2024;14(NA). PMC10837142, F7
Pathway figure: Peroxisome biogenesis pathway in T
